Pathway: tricarboxylic acid cycle
Organism: Thunnus albacares (Yellowfin tuna) (Neothunnus macropterus)

Class: Carbohydrate metabolism

Sub-pathway: isocitrate from oxaloacetate
Step 1 of 2: Citrate synthase, mitochondrial, gene cs, UniProt Q6S9V9, EC 2.3.3.1
  oxaloacetate + acetyl-CoA + H2O = citrate + CoA + H(+) [RHEA:16845]
  Location: Mitochondrion matrix
